IL-10 and integrin signaling pathways are associated with head and neck cancer progression.
IL-10 and integrin signaling pathways are associated with head and neck cancer progression. Sophia Bornstein, et al. BMC Genomics. 2016;17:38. PMC4706689, Fig. 1

Examination of Differentially expressed (Progressors vs NonProgressors) and mutated genes in TCGA HNSCC subjects in the context of a stylized pathway representation of the Reactome Integrin Cell Surface Interactions Pathway, which was significantly enriched for the putative DE candidate genes (False Discovery Rate Adjusted P-value = 0.00424). Note that three of these genes are also CTCF binding sites: VTN, FGG, and FGB

Automatic matches of the figure's words to Homo sapiens gene names (unchecked): ITGAM, ITGB8, THBS1, ITGA2B, FGA, ITGAX, JAM3, FN1, VTN, FGG, ITGB2, ITGB5, SPP1, ITGB3, ITGAD, FGB, COL18A1, ITGAV, COMP, AGRN, ITGA7
